SynGO synapse annotation of Ptprf
Organism: Rattus norvegicus
Type: Gene Ontology causal activity model
Rationale: PTPRF was enriched in postsynaptic density fractions. 15/01/2018 Pim - Supplementary Fig. 1: "The percentage of LAR clusters that colocalized with PSD-95 clusters was 54.1 ± 4.8% (DIV21) and 21.2 ± 2.4% (DIV7); the percentage that colocalized with bassoon was 52.8 ± 4.3%" ... "The immunocytochemical data and biochemical findings are consistent with LAR-RPTP being enriched at excitatory synapses but more widely distributed in neurons than PSD-95." - Based on the known transmembrane topology of the protein, the "integral component of ... membrane" term was chosen.. Experimental description: Figure legend Figure 1: Expression pattern and fractionation of LAR-RPTP proteins in rat brain.

Annotated activities:
1. activity of Ptprf [cell fractionation, cell-based assay, confocal microscopy, immunodetection assay, qualitative western immunoblotting: PMID 15750591]
   occurs in: postsynaptic density membrane (part of hippocampal formation) [PMID 15750591]

Gene products: Ptprf